Pathway: glycerol degradation via glycerol kinase pathway
Organism: Nitrobacter hamburgensis (strain DSM 10229 / NCIMB 13809 / X14)

Class: Polyol metabolism

Sub-pathway: sn-glycerol 3-phosphate from glycerol
Step 1 of 1: Glycerol kinase, gene glpK (Nham_0360), UniProt Q1QR91, EC 2.7.1.30
  glycerol + ATP = sn-glycerol 3-phosphate + ADP + H(+) [RHEA:21644]
  Regulation: Inhibited by fructose 1,6-bisphosphate (FBP).
  Function: Key enzyme in the regulation of glycerol uptake and metabolism. Catalyzes the phosphorylation of glycerol to yield sn-glycerol 3-phosphate.
  Evidence for the pathway: by sequence model
